Relations between molecules in a Homo sapiens pathway from NetPath.
The pairs below are inferred automatically from reactions and complexes. Any citations are for those, not for the pair itself.

- LYN controls phosphorylation of CSF2RB [PMID 7896837, 10329850, 10672044, 11823534]; IL5RA [PMID 11823534].
- PIK3CG controls phosphorylation of PTK2B [PMID 12429728].
- Found in complexes with one another: CRKL, STAT5A, STAT5B [PMID 12039028, 14681455, 15561601, 24058793].
- Found in complexes with one another: DNM2, IL5RA.
- Found in complexes with one another: IL5, IL5RA [PMID 14564341, 15561601].
- Found in complexes with one another: SDCBP, SOX4.
- CRKL interacts with RAPGEF1 [PMID 8621483, 8943292, 9067577, 9129019, 9178909, 9311917 and 15 more]; STAT5A [PMID 9657743, 9837784, 9845531, 10926930, 11097834, 11167825]; STAT5B [PMID 10926930, 11097834].
- CSF2RB interacts with DNM2 [PMID 16556602]; HCK [PMID 9195918, 11823534]; IL5RA [PMID 1495999, 1833065, 7935454, 9516124, 11101310, 12202242 and 1 more]; IL5 [PMID 1495999, 1833065, 7957082, 11101310, 12202242]; JAK1 [PMID 9516124, 11557047, 15194700, 15988755, 21965659]; JAK2 [PMID 7527392, 7602114, 7775438, 7896837, 10772872, 16437163 and 2 more]; LYN [PMID 7636265, 7722458, 8666899, 9973406, 11823534]; PRKCB, RACK1 [PMID 10490850]; PTPN11 [PMID 9162089, 9254654, 9973406, 15194700]; SYK [PMID 8666899]; YWHAZ [PMID 8278375, 10477722].
- DNM2 interacts with IL5RA, JAK2 [PMID 16556602]; LYN [PMID 16556602, 32814053].
- GRB2 interacts with PTPN11 [PMID 7522233, 7523381, 7534299, 8041791, 8647120, 8702859 and 32 more]; SHC1 [PMID 7505797, 7514169, 7515480, 7516467, 7524086, 7529871 and 115 more]; SOS1 [PMID 7510700, 7514169, 7516467, 7527391, 7559490, 7628388 and 64 more].
- HRAS interacts with RAF1 [PMID 7523381, 7862125, 7969158, 8332187, 8332195, 8530446 and 49 more].
- IL5 interacts with IL5RA [PMID 1495999, 1732409, 7721873, 7957082, 8454628, 10823900 and 2 more].
- IL5RA interacts with JAK1 [PMID 9516124]; JAK2 [PMID 9516124, 11823534]; LYN [PMID 11823534]; SDCBP [PMID 11498591, 12842047]; SOX4 [PMID 11498591]; UNC119 [PMID 12496276].
- JAK2 interacts with SOCS1 [PMID 9202126, 9344848, 10064597, 10421843, 10455112, 10630404 and 12 more].
- LYN interacts with SYK [PMID 7831290, 8666899, 10469124, 19285079]; UNC119 [PMID 12496276].
- SDCBP interacts with SOX4 [PMID 11498591].

Genes (28): CRKL, CSF2RB, DNM2, GRB2, HCK, HRAS, IL5, IL5RA, JAK1, JAK2, LYN, PIK3CG, PRKCB, PTK2B, PTPN11, RACK1, RAF1, RAPGEF1, SDCBP, SHC1, SOCS1, SOS1, SOX4, STAT5A, STAT5B, SYK, UNC119, YWHAZ

Pathway: IL5